MNXR192677: ADP-glyceromanno-heptose 6-epimerase

Reaction: ADP-D-glycero-D-manno-heptose = ADP-L-glycero-D-manno-heptose
Mass and charge balanced.
EC numbers: 5.1.3.20 (ADP-glyceromanno-heptose 6-epimerase)

The same reaction in each source database:
- SABIO-RK 4793: ADP-D-glycero-D-manno-heptose = ADP-L-glycero-D-manno-heptose
